Qdpr (MGI:MGI:97836)
GO-CAM causal activity model. Organism: Mus musculus.

Other statements:
- Qdpr (located in mitochondrion) [PMID 18614015]